L-cysteine degradation I

Organisms with evidence: Rattus norvegicus, Homo sapiens
Source: MetaCyc

Steps:
1. oxygen + L-cysteine => H+ + 3-sulfino-L-alanine (EC 1.13.11.20; CYSTEINE-DIOXYGENASE-RXN)
   enzyme: cysteine dioxygenase [Rattus norvegicus], encoded by Cdo1 (P21816); cofactors: Fe2+; inhibited by o-phenanthroline, EDTA, L-homocysteine
   enzyme: cysteine dioxygenase [Homo sapiens], encoded by CDO1 (Q16878)
2. 3-sulfino-L-alanine + 2-oxoglutarate <=> 3-sulfinopyruvate + L-glutamate (EC 2.6.1.-; 3-SULFINOALANINE-AMINOTRANSFERASE-RXN)
   enzyme: cysteine sulfinate transaminase [Homo sapiens], encoded by GOT1 (P17174); located in cytosol
   enzyme: 3-sulfinoalanine aminotransferase [Rattus norvegicus], encoded by Got1 (P13221)
3. 3-sulfinopyruvate + H2O => H+ + sulfite + pyruvate (EC 3.13.1.-; 3-SULFINYL-PYRUVATE-SPON-RXN; spontaneous)

Genes (4): Cdo1, CDO1, GOT1, Got1

Identifier: CYSTEINE-DEG-PWY
Synonyms: cysteine degradation I
Pathway class: L-cysteine Degradation
Part of: superpathway of L-methionine salvage and degradation
Linked pathways: pyruvate -> pyruvate decarboxylation to acetyl CoA I; L-cysteine -> L-cysteine biosynthesis III (from L-homocysteine); sulfite -> sulfite oxidation IV (sulfite oxidase)
Expected taxonomic range: Mammalia
